MNXR102470: Oleate desaturase (18:0/18:2(9Z,12Z))

Reaction: 2 NADH + Phosphatidylethanolamine (18:0/18:1(9Z)) + O2 = Phosphatidylethanolamine (18:0/18:2(9Z,12Z)) + 2 NAD(+) + 2 H2O
Not balanced or not checked.

The same reaction in each source database:
- BiGG PEDS1801829Z12Z (Oleate desaturase (18:0/18:2(9Z,12Z))): 2 H2O H2O + 2 Nicotinamide adenine dinucleotide + Phosphatidylethanolamine (18:0/18:2(9Z,12Z)) = 2 Nicotinamide adenine dinucleotide - reduced + O2 O2 + Phosphatidylethanolamine (18:0/18:1(9Z))
- ModelSEED rxn35014 (oleate desaturase (18:0/18:2(9Z,12Z)); R_PEDS1801829Z12Z): 2 NADH + O2 + 2 H+ + phosphatidylethanolamine (18:0/18:1(9Z)) = 2 H2O + 2 NAD + phosphatidylethanolamine (18:0/18:2(9Z,12Z))
